Regulator: hsa-miR-106a-5p
Type: microRNA
Organism: Homo sapiens
Identifier: URS00003FE4D4_9606

Targets:
hsa-miR-106a-5p (microRNA) represses the expression of STAT3 by post transcriptional regulation. PMID 36157880